# Plitidepsin (INN)
KEGG drug D11032

[Properties]
* Formula: C57H87N7O15
* Exact mass: 1109.6260
* Mol weight: 1110.34
* Source: Aplidium albicans

[Efficacy]
* Antineoplastic

[Targets]
* RAC1

[Pathways of the targets]
* MAPK signaling pathway (hsa04010)
* Pathways in cancer (hsa05200)

[Interactions]
* DDI search

[Classification]
* Anatomical Therapeutic Chemical (ATC) classification > L ANTINEOPLASTIC AND IMMUNOMODULATING AGENTS > L01 ANTINEOPLASTIC AGENTS > L01X OTHER ANTINEOPLASTIC AGENTS > L01XX Other antineoplastic agents > L01XX57 Plitidepsin
* Target-based classification of drugs > Not elsewhere classified > Environmental information processing > G protein > RAC1

[Comment]
* ATC code: L01XX57

[Cross-references]
* CAS: 137219-37-5
* PubChem: 350078351
* PDB-CCD: ZIY[PDBj]
